GTP diphosphokinase
EC 2.7.6.5
Class: Transferases > Transferring phosphorus-containing groups > Diphosphotransferases
Systematic name: ATP:GTP 3'-diphosphotransferase
Also called: stringent factor; guanosine 3',5'-polyphosphate synthase; GTP pyrophosphokinase; ATP-GTP 3'-diphosphotransferase; guanosine 5',3'-polyphosphate synthetase; (p)ppGpp synthetase I; (p)ppGpp synthetase II; guanosine pentaphosphate synthetase; GPSI; GPSII

Reaction
- ATP + GTP = AMP + guanosine 3'-diphosphate 5'-triphosphate

Reactions in KEGG
- ATP + GTP <=> AMP + Guanosine 3'-diphosphate 5'-triphosphate (R00429)

Substrates
- ATP; GTP

Products
- AMP; guanosine 3'-diphosphate 5'-triphosphate

Pathways
- Purine metabolism (map00230)
- Metabolic pathways (map01100)

Comment
- GDP can also act as acceptor.

Orthologs
- GTP diphosphokinase / guanosine-3',5'-bis(diphosphate) 3'-diphosphatase (spoT, K01139): human HDDC3; E. coli spoT
- GTP pyrophosphokinase (K07816)
- GTP pyrophosphokinase (relA, K00951): Arabidopsis RSH3, RSH2, CRSH, RSH1; E. coli relA

History
- EC 2.7.6.5 created 1981

References
- Fehr S and Richter D. Stringent response of Bacillus stearothermophilus: evidence for the existence of two distinct guanosine 3',5'-polyphosphate synthetases. J Bacteriol 145:68-73 (1981) PMID:6161916
- Sy J and Akers H. Purification and properties of guanosine 5', 3'-polyphosphate synthetase from Bacillus brevis. Biochemistry 15:4399-403 (1976) PMID:184817
